Organism: Clostridium kluyveri (strain NBRC 12016)

Member: Beta-ketoacyl-[acyl-carrier-protein] synthase III, gene fabH (CKR_0078), UniProt B9DY04, EC 2.3.1.180
  malonyl-[ACP] + acetyl-CoA + H(+) = 3-oxobutanoyl-[ACP] + CO2 + CoA [RHEA:12080]
  Location: Cytoplasm
  Evidence for the pathway: by sequence model

Pathway: fatty acid biosynthesis (lipid metabolism) in Clostridium kluyveri (strain NBRC 12016).
